Relations of Homo sapiens HSD3BP5 in Comparative Toxicogenomics Database, through Pathway Commons

HSD3BP5 is affected by aflatoxin B1 [PMID 21641981].